1-methylpyrrolinium biosynthesis (MetaCyc pathway; reactions matched in BKMS-react)

- putrescine N-methyltransferase (EC 2.1.1.53): S-adenosyl-L-methionine + putrescine = S-adenosyl-L-homocysteine + N-methylputrescine
   note: natural substrates
   ids: KEGG R01153; MetaCyc PUTRESCINE-N-METHYLTRANSFERASE-RXN; SABIO-RK 1394; BRENDA BR43902
- no enzyme assigned: 4-Methylaminobutanal <=> 1-Methylpyrrolinium + H2O
   note: see R04027   see 1.4.3.10; natural substrates
   ids: KEGG R05335; MetaCyc RXN-8246
- primary-amine oxidase (EC 1.4.3.21) [Homo sapiens AOC2, AOC3, MAOA, MAOB; Mus musculus Aoc2, Aoc3, Maoa, Maob; Escherichia coli K-12 tynA; Arabidopsis thaliana At1g31672, AO1, CuAOalpha2, CuAOalpha3, CuAOgamma1, CuAOgamma2, CuAOzeta]; diamine oxidase (EC 1.4.3.22) [Homo sapiens AOC1; Mus musculus Aoc1]: N-methylputrescine + H2O + O2 = 4-(methylamino)butanal + NH3 + H2O2
   note: see R04027   see 1.4.3.10; natural substrates
   ids: KEGG R05334; MetaCyc RXN-8244; SABIO-RK 4942; BRENDA BS394920
Gene names in square brackets are Swiss-Prot proteins with that EC number.